GPATCH2L (Homo sapiens): relations recorded in Comparative Toxicogenomics Database
Pathway Commons computed the links between genes from records about chemicals. Many just mean that two genes share a chemical or a treatment in the cited papers.

GPATCH2L has its expression controlled by NOG [PMID 27188386].
GPATCH2L is affected by (-)-demecolcine [PMID 23649840]; FR900359 [PMID 37730182]; N(alpha)-methyl-L-tryptophan [PMID 31054353]; Vincristine [PMID 23649840]; acrolein [PMID 32699268]; aflatoxin B1 [PMID 27153756]; alpha-pinene [PMID 32699268]; benzo[a]pyrene [PMID 20106945, 21632981, 27901495]; benzo[a]pyrene diol epoxide I [PMID 20018196]; bortezomib [PMID 20977926]; caffeine [PMID 35688186]; copper(II) sulfate [PMID 19549813]; coumestrol [PMID 19167446]; cyclosporin A [PMID 25562108]; dorsomorphin [PMID 27188386]; ethyl methanesulfonate [PMID 23649840]; formaldehyde [PMID 23649840]; irinotecan [PMID 18927307]; leflunomide [PMID 28988120]; methyl methanesulfonate [PMID 23649840]; methylmercury chloride [PMID 28001369]; nickel sulfate [PMID 16780908]; ozone [PMID 32699268]; paracetamol [PMID 21420995, 33387578]; pentanal [PMID 26079696].
GPATCH2L is affected by quercetin [PMID 21632981]; trichostatin A [PMID 26272509, 27188386]; urethane [PMID 28818685]; valproic acid [PMID 23179753, 25979313]; volatile organic compound [PMID 32699268].